A mathematical model


Species
- HSD3B1: symbol species_0; initial 0; UniProt P14060 HSD3B1
- CYP11A1: symbol species_1; initial 0; UniProt P05108 CYP11A1
- HSD3B2: symbol species_2; initial 0; UniProt P26439 HSD3B2
- Progesterone: symbol species_3; initial 0
- Isoprogesterone: symbol species_4; initial 0
- AKR1C1 : symbol species_5; initial 0; UniProt Q04828 AKR1C1
- Pregnenolone: symbol species_6; initial 0
- ce42b: symbol species_7; initial 0
- 17alpha-hydroxyprogesterone: symbol species_8; initial 0
- 20R,22R-dihydroxycholesterol: symbol species_9; initial 0
- SRD5A2: symbol species_10; initial 0; UniProt P31213 SRD5A2
- 20alpha-Hydroxyprogesterone: symbol species_11; initial 0
- 22R-Hydroxycholesterol: symbol species_12; initial 0
- Allopregnanolone: symbol species_13; initial 0
- CYP17A1: symbol species_14; initial 0; UniProt P05093 CYP17A1
- 5alpha-pregnane-3,20-dione: symbol species_15; initial 0
- 5beta-pregnane-3,20-dione: symbol species_16; initial 0
- 17alpha-hydroxypregnenolone: symbol species_17; initial 0
- 11-deoxycorticosterone: symbol species_18; initial 0
- Pregnenetriol: symbol species_19; initial 0
- Pregnanediol: symbol species_20; initial 0
- Pregnanediol-3-glucuronide: symbol species_21; initial 0
- CYP21A2: symbol species_22; initial 0; UniProt P08686 CYP21A2
- Mineralocorticoids: symbol species_23; initial 0
- SRD5A1: symbol species_24; initial 0; UniProt P18405 SRD5A1
- Pregnenediol: symbol species_25; initial 0
- AKR1D1: symbol species_26; initial 0; UniProt P51857 AKR1D1
- Glucocorticoids: symbol species_27; initial 0
- 11-deoxycortisol: symbol species_28; initial 0
- 3alpha-hydroxy-5beta-pregnan-20-one: symbol species_29; initial 0
- Cholesterol: symbol species_30; initial 0
- d0e58: symbol species_31; initial 0

Reactions
1. d1113 (biochemical reaction): 5alpha-pregnane-3,20-dione => Allopregnanolone
   catalyst: AKR1C1 
   rhea 41982
2. c169c (biochemical reaction): 17alpha-hydroxyprogesterone => 11-deoxycortisol
   catalyst: CYP21A2
   rhea 50309
   EC:1.14.14.16
3. af5d8 (biochemical reaction): Isoprogesterone => Progesterone
   catalyst: ce42b
   rhea 43929
4. feda2 (biochemical reaction): 17alpha-hydroxypregnenolone => Pregnenetriol
5. f5324 (biochemical reaction): 5beta-pregnane-3,20-dione => 3alpha-hydroxy-5beta-pregnan-20-one
   catalyst: AKR1C1 
   rhea 69018
6. c52b9 (biochemical reaction): Cholesterol => 22R-Hydroxycholesterol
   catalyst: CYP11A1
   rhea 34336
   EC:1.14.15.6
7. fde6c (biochemical reaction): 22R-Hydroxycholesterol => 20R,22R-dihydroxycholesterol
   catalyst: CYP11A1
   rhea 34340
   EC:1.14.15.6
8. f419a (biochemical reaction): 3alpha-hydroxy-5beta-pregnan-20-one => Pregnanediol
9. da0a7 (biochemical reaction): Pregnenolone => Pregnenediol
10. bcf8e (biochemical reaction): 17alpha-hydroxypregnenolone => 17alpha-hydroxyprogesterone
   catalyst: ce42b
   rhea 24077
   EC:1.1.1.145
11. e392c (biochemical reaction): 11-deoxycorticosterone => Mineralocorticoids
12. ec50f (biochemical reaction): Progesterone => 5beta-pregnane-3,20-dione
   catalyst: AKR1D1
   rhea 46661
   EC:1.3.1.3
13. e41a9 (biochemical reaction): Progesterone => 5alpha-pregnane-3,20-dione
   catalyst: d0e58
   rhea 21954
   EC: 1.3.1.22
14. bd6a0 (biochemical reaction): 11-deoxycortisol => Glucocorticoids
15. d265c (biochemical reaction): Pregnenolone => Isoprogesterone
   catalyst: ce42b
   rhea 43925
16. f1673 (biochemical reaction): Pregnenolone => 17alpha-hydroxypregnenolone
   catalyst: CYP17A1
   rhea 50237
   EC 1.14.14.19
17. a5fdb (biochemical reaction): Progesterone => 20alpha-Hydroxyprogesterone
   catalyst: AKR1C1 
   rhea 42114
18. f478b (biochemical reaction): Progesterone => 11-deoxycorticosterone
   catalyst: CYP21A2
   rhea 50305
   EC:1.14.14.16
19. b5887 (biochemical reaction): Pregnanediol => Pregnanediol-3-glucuronide
20. e9ae8 (biochemical reaction): Progesterone => 17alpha-hydroxyprogesterone
   catalyst: CYP17A1
   rhea 46309
   EC 1.14.14.19
21. e6dc5 (biochemical reaction): 20R,22R-dihydroxycholesterol => Pregnenolone
   catalyst: CYP11A1
   rhea 34344
   EC:1.14.15.6

This is WP5277 (SBML model, repository egonw/lipidmaps-wp-curation).

Publication: PMID 16807284, PMID 31362062

Biosynthesis of steroid hormone precursors. The enzymes responsible for this process are mainly cytochrome P450 (Cyps), hydroxysteroid dehydrogenases (HSDs), and steroid reductases, converting cholesterol to several classes of steroid hormones such as glucocorticoids, mineralocorticoids, progestins, androgens, and estrogens. these reactions take place in various organs, e.g. adrenal gland, testis, ovary, brain, placenta, and adipose tissue [PMID:16807284].
The pathway knowledge depicted in this model stems from William Griffths.
[BiopaxReference:a36] Publication is invalid.